Possible Homo sapiens genes, matched automatically to the figure's text: JAK1, JAK3, STAT6

Caption: IL-4 activates the signaling pathway mediated by the transcription factor, STAT6, promoting the transcription of genes involved in B-cell Ab class switching to IgE such as εGLT, IL-4R and CD23. However, RvD1 suppresses εGLT transcription by stabilizing the expression of Bcl-6 in B cells. Bcl-6 is a transcription repressor that antagonizes the activity of STAT6 only in a limited subset of genes, with stronger activity on εGLT promoter region compared to IL-4R or CD23. Therefore, RvD1 decreases B-cell Ab class switch to IgE by specifically suppressing the transcription of εGLT.
Paper: Specialized pro-resolving mediators (SPMs) inhibit human B-cell IgE production. Nina Kim, et al. Eur J Immunol. ;46(1):81-91. PMC4710564, Figure 7
Pathway figure: Specialized pro-resolving mediators (SPMs) inhibit human B-cell IgE production
